L-methionine biosynthesis via de novo pathway in Deinococcus geothermalis (strain DSM 11300 / CIP 105573 / AG-3a)

Class: Amino-acid biosynthesis

Sub-pathway: O-acetyl-L-homoserine from L-homoserine
Step 1 of 1: Homoserine O-acetyltransferase, gene metXA (Dgeo_0517), UniProt Q1J115, EC 2.3.1.31
  L-homoserine + acetyl-CoA = O-acetyl-L-homoserine + CoA [RHEA:13701] PMID:28581482
  Location: Cytoplasm
  Function: Transfers an acetyl group from acetyl-CoA to L-homoserine, forming acetyl-L-homoserine.
  Evidence for the pathway: by sequence model
